Ortholog: potassium voltage-gated channel Shaker-related subfamily A member 5
KEGG ortholog K04878
Symbol: KCNA5, KV1.5

Diseases
- Atrial fibrillation (H00731)

Functional classification
- KEGG Orthology (KO) > Brite Hierarchies > Protein families: signaling and cellular processes > Ion channels
- Ion channels > Voltage-gated cation channels > Potassium channel, voltage-gated (Kv)

Genes in model organisms
- Homo sapiens (human): KCNA5
- Mus musculus (house mouse): Kcna5
- Rattus norvegicus (rat): Kcna5
- Danio rerio (zebrafish): 100004160

Cross-references
- GO: 0005249
- TC: 1.A.1.2.4

References
- Williams CP et al. Modulation of the human Kv1.5 channel by protein kinase C activation: role of the Kvbeta1.2 subunit. J Pharmacol Exp Ther 302:545-50 (2002) PMID:12130714
